Pathway figure: Scheme of involvement of the Notch signaling pathway in the regulation of transcription activity of AS-C genes
Paper: How Drosophila melanogaster Forms its Mechanoreceptors. D.P Furman, et al. Curr Genomics. 2008 Aug;9(5):312-323. PMC2685642, F3

Caption: Scheme of involvement of the Notch signaling pathway in the regulation of transcription activity of AS-C genes []. SOP is sensor organ precursor cell; PC, proneural cluster cell; protein names are given in Roman type; gene names, in italics; AS-C, achaete–scute complex; Dl, Delta; N, Notch; E(spl), Enhancer of split; Nid, Notch intracellular domain; su(H), suppressor of Hairless. Arrows indicate activation events and lines with stub ends, repressor events.
